OR51G1 (Homo sapiens): relations recorded in Comparative Toxicogenomics Database
Gene-to-gene relations here were derived automatically, often by joining two papers through a shared chemical. They need not mean that one gene acts on the other.

OR51G1 is affected by (+)-catechin [PMID 24763279]; CGP 52608 [PMID 28238834]; Resveratrol [PMID 23557933]; benzo[a]pyrene [PMID 22316170, 27901495]; valproic acid [PMID 29154799].
OR51G1 is in a complex with RORA.